# CGH 2466
KEGG compound C14128

## Properties
* Formula: C14H9Cl2N3S
* Exact mass: 320.9894
* Mol weight: 322.2124

## Cross-references
* CAS: 252198-68-8
* PubChem: 7846942
* ChEBI: 34599
* NIKKAJI: J2.788.044D
